MNXR109369: N-acetyl-D-galactosamine 6-phosphate amidohydrolase

Reaction: N-acetyl-D-galactosamine 6-phosphate + H2O = acetate + D-galactosamine 6-phosphate
Mass and charge balanced.
Compounds:
- N-acetyl-D-galactosamine 6-phosphate (MNXM1107574; chebi:71673), C8H14NO9P, charge -2, SMILES CC(=O)N[C@H]1C(O)O[C@H](COP(=O)([O-])[O-])[C@H](O)[C@@H]1O
- H2O (WATER; mnx:WATER), H2O, charge 0, SMILES [H]O[H]
- acetate (MNXM26; chebi:30089), C2H3O2, charge -1, SMILES CC(=O)[O-]
- D-galactosamine 6-phosphate (MNXM5116; chebi:71674), C6H13NO8P, charge -1, SMILES [NH3+][C@H]1C(O)O[C@H](COP(=O)([O-])[O-])[C@H](O)[C@@H]1O
EC numbers: 3.5.1.25 (N-acetylglucosamine-6-phosphate deacetylase)

The same reaction in each source database:
- KEGG R05168 (N-acetyl-D-galactosamine 6-phosphate amidohydrolase): N-Acetyl-D-galactosamine 6-phosphate + H2O <=> D-Galactosamine 6-phosphate + Acetate
- MetaCyc 3.5.1.80-RXN: H2O + N-acetyl-D-galactosamine 6-phosphate => D-galactosamine 6-phosphate + acetate
- Rhea 18149: N-acetyl-D-galactosamine 6-phosphate + H2O = D-galactosamine 6-phosphate + acetate
- ModelSEED rxn03504 (N-acetyl-D-galactosamine 6-phosphate amidohydrolase; N-Acetyl-D-galactosamine 6-phosphate amidohydrolase; N-acetylgalactosamine-6-phosphate deacetylase; R05168): H2O + N-Acetyl-D-galactosamine 6-phosphate = Acetate + D-Galactosamine 6-phosphate
